transcriptional regulator
KEGG ortholog K07744

Functional classification
KEGG Orthology (KO) > Not Included in Pathway or Brite > Unclassified: genetic information processing > Transcription

Cross-references
COG: COG2524
